# COL2A1 mutation
KEGG variant 1280v1, Homo sapiens
Type: Loss of function
Gene: COL2A1  collagen alpha-1(II) chain isoform 1 precursor

Variations:
mutations; OmimVar: 120140

Networks:
Integrin signaling (nt06548)

Diseases:
Osteoarthritis with mild chondrodysplasia (H00445)
Multiple epiphyseal dysplasia (H00476)
Spondyloepiphyseal dysplasia congenita (H00519)
Type II collagenopathies (H00520)
Legg-Calve-Perthes Disease (H01526)
Avascular necrosis of femoral head (H01529)
Achondrogenesis type II (H02066)
Kniest dysplasia (H02070)
Czech dysplasia (H02071)
Stickler syndrome (H02072)
Spondylometaphyseal dysplasia (H02185)
Spondyloepimetaphyseal dysplasia (H02187)

References:
Deng H et al. Molecular genetics of the COL2A1-related disorders. Mutat Res Rev Mutat Res 768:1-13 (2016) doi:10.1016/j.mrrev.2016.02.003
